Fenitrothion: biotransformation pathway (enviPath, EAWAG-SOIL)

The route of degradation was studied under aerobic and anaerobic conditions in sandy loam soil (pH 6.2, 0.9% oc) using [14C-phenyl]-labelled fenitrothion. It is proposed that in soil, aerobic degradation of fenitrothion occurs via cleavage of the P-O-aryl linkage, cleavage of P-O-methyl linkage and oxidation of P=S group to P=O group. The metabolites formed are then mineralised to CO2 via ring opening of the phenyl ring. Under anaerobic conditions, breakdown is via cleavage of the P-O-aryl and the P-O-methyl linkages and reduction of NO2 group to NH2 group with subsequent acetylation or formylation. The notifier’s proposed metabolic pathway in aerobic soil is presented at Figure B.8.2. During photolysis, fenitrothion is broken down by oxidation of the P=S group to the P=O group and cleavage of the P-O-aryl linkage, with the aromatic carbon eventually photodegraded to CO2. The rate of degradation of [14C-phenyl]-fenitrothion in soil under dark aerobic conditions was investigated in sandy loam at 25􀁲1􀁱C. In sandy loam soil (pH 6.2, 0.9% oc) fenitrothion degraded relatively rapidly, with the majority of degradation (at least 90%) occurring by one week. A first order DT50 value for fenitrothion was calculated as 36 days, using data for the whole year (r2 = 0.84). However, this is longer than the usual recommended duration for such studies of 120 days. Also microbial activity in the soil for this period was not reported and may not have been maintained. The degradation curve fitted using data from 365 days also falls short of the first 4 datapoints, (due to placing equal weight on the later data), so is probably an overestimate of the initial rate of degradation. Plotting a degradation curve using only the data points up to 7-10 days after treatment gave a better fit over the initial data points and a first order DT50 of ca. 2 days, (r2 = 0.98). Recovery of applied radioactivity during the study ranged from 83.7-111.6%, with poorer recovery seen after 3 days (83.7-94.2%). The mean mass balance over the study duration of a year was 90.8% AR. Only one major metabolite was formed in significant amounts, 3- methyl-4-nitrophenol (NMC). This metabolite was detected on day 0, reached a maximum of 20.5% AR at day 3, but then decreased to <10% AR within one week and <1% AR within one month. Five minor metabolites were also identified at low levels (<1%AR) and only during the first 2 months. These were FNO, DM-FNT, DM-FNO, FA-FNT and NMA. Unknown compounds and applied radioactivity remaining at the TLC origin were at very low levels (<5%AR). There was substantial mineralisation of fenitrothion to 14CO2, with more than half (54.4%AR) of applied fenitrothion being converted to CO2 after 122 days. Formation of 14CO2 continued to increase to ca. 67% by end of the study year. An additional small amount (ca. < 4%) of other volatile organic products were also detected, though not identified. Unextracted radioactivity reached peak levels before 120 days (35.4%AR after 21 days), then declined indicating some further degradation occurred after incorporation into unextracted residues. For the 1 and 6 month samples, it was shown that the majority of unextracted radioactivity was associated with the humin and fulvic acid fractions (ca. 10 and 7-9%AR, respectively).